TRP- small GTPases signaling pathways interplay in aberrant tumor vascularization
TRP Channels and Small GTPases Interplay in the Main Hallmarks of Metastatic Cancer. Giorgia Chinigò, et al. Front Pharmacol. 2020;11:581455. PMC7550629, F3

TRP- small GTPases signaling pathways interplay in aberrant tumor vascularization. Cartoon depicting TRP channels signaling pathways affecting tumor vascularization through GTPases. TRPV4 induces aberrant mechano-sensivity to ECM through the Ca2+-dependent inhibition of Rho/ROCK pathway; TRPC1 and TRPC6 enhance vessels permeability affecting cell contractility through a Ca2+-mediated regulation of RhoA; on the contrary, TRPM8 exerts a protective role in tumor vasculature permeability, inhibiting the store-operated RhoA activation and subsequent cell contraction; TRPM8 also inhibits ECs adhesion and migration, impairing activation of β1-integrin through the intracellular retention of Rap1. VE-cadherin, vascular E-cadherin; FAK, focal adhesion kinase; ROCK, Rho-associated protein kinase; MLC, myosin light chain; PKCα, protein kinase C alpha; IP3R, inositol trisphosphate receptor; PAR-1, protease-activated receptor-1.

Text mining of the figure suggests these Homo sapiens genes: TRPC1, TRPV4, TRPC6, TRPM8, RHOA, CDH5
Text mining of the figure suggests these Mus musculus genes: Trpc1, Trpv4, Trpc6, Trpm8, Ecs, Rhoa, Cdh5
